Data on one enzyme class from the literature (BRENDA)
Reaction: copalyl diphosphate = isopimara-8(14),15-diene + diphosphate
Substrates and products in Pinus contorta: (+)-copalyl diphosphate -> isopimara-8(14),15-diene + diphosphate (monofunctional class I enzyme that lacks functional class II active site; product: products are 90% isopimaradiene and up to 10% sandaracopimaradiene) [Hall 2013]; no substrate: geranylgeranyl diphosphate [Hall 2013]
Substrates and products in Pinus banksiana: (+)-copalyl diphosphate -> isopimara-8(14),15-diene + diphosphate (monofunctional class I enzyme that lacks functional class II active site; product: products are 88% isopimaradiene and 12% sandaracopimaradiene) [Hall 2013]; no substrate: geranylgeranyl diphosphate [Hall 2013]
Substrates and products in Oryza sativa: copalyl diphosphate -> (13alpha)-isopimara-8(14),15-diene + diphosphate (the enzyme uses the normal configuration of copalyl diphosphate, not syn- or ent-copalyl diphosphate; product: i.e. sandaracopimaradiene, sole product) [Morrone 2011]; enzyme additionally catalyzes the reaction of EC 4.2.3.34, stemod-13(17)-ene synthase and also accepts syn-copalyl diphosphate as substrate [Morrone 2011]

Enzyme: EC 4.2.3.B25: isopimaradiene synthase.
Class: Lyases > Carbon-oxygen lyases > Acting on phosphates
Synonyms: mISO1, monofunctional isopimaradiene synthase, TPS2
Protein in Pinus contorta: TPS-mISO1 (M4HYP3) [Hall 2013]
Names used in Pinus contorta: mISO1 [Hall 2013]; monofunctional isopimaradiene synthase [Hall 2013]
Protein in Pinus banksiana: TPS-mISO1 (M4HXW5) [Hall 2013]
Names used in Pinus banksiana: mISO1 [Hall 2013]
Protein in Oryza sativa: KSL11 (Q1AHB2) [Morrone 2011]

References:
[Morrone 2011] Morrone, D.; Hillwig, M.L.; Mead, M.E.; Lowry, L.; Fulton, D.B.; Peters, R.J. Evident and latent plasticity across the rice diterpene synthase family with potential implications for the evolution of diterpenoid metabolism in the cereals (2011), Biochem. J., 435, 589-595.
[Hall 2013] Hall, D.; Zerbe, P.; Jancsik, S.; Quesada, A.; Dullat, H.; Madilao, L.; Yuen, M.; Bohlmann, J. Evolution of conifer diterpene synthases: diterpene resin acid biosynthesis in lodgepole pine and jack pine involves monofunctional and bifunctional diterpene synthases (2013), Plant Physiol., 161, 600-616.